Caption: Neurofibromin signaling pathway regulation. The NF1 gene product, neurofibromin, functions as both a negative regulator of RAS activity (RAS GAP) and as a positive regulator of AC activity. Impaired neurofibromin function leads to increased RAS activation, resulting in high levels of RAF/MEK and AKT/mTOR signaling. Similarly, reduced neurofibromin function is associated with decreased cAMP levels and reduced protein kinase A (PKA) activity. GRD, GAP-related domain.
Paper: Neurofibromatosis Type 1: Modeling CNS Dysfunction. David H. Gutmann, et al. J Neurosci. 2012 Oct 10;32(41):14087-14093. PMC3477849, F1
Pathway figure: Neurofibromin signaling pathway regulation
